Organism: Xenopus laevis
Source: UbiBrowser, known E3 ligase substrates

Substrates (1):
- -: PMID 22199232

E3 family: Other
E3 ubiquitin ligase: rag1 (recombination activating gene 1 S homeolog)
